# DOT1L
Organism: Homo sapiens

Complexes listed under this subunit:
- MLLT10, DOT1L [PDB; PDB:6jn2]
- Q5JT35, DOT1L [PDB; PDB:7edp]
- CCNT2, MLLT1, DOT1L [KEGG-MEDICUS]
- DOT1L x2 [PDB; PDB:5dry, PDB:5dsx, PDB:5dtq, PDB:5dtm, PDB:5dt2, PDB:6ten, PDB:5mvs, PDB:5drt]